Quinic Acid
Mus musculus, Comparative Toxicogenomics Database, MeSH D011801

Interactions in context:
- Quinic Acid inhibits the reaction [Dietary Fats results in increased expression of GPT protein] (PMID 36006763)
- Quinic Acid inhibits the reaction [Dietary Fats results in increased expression of IL1B mRNA] (PMID 36006763)
- Quinic Acid inhibits the reaction [Dietary Fats results in increased expression of IL6 mRNA] (PMID 36006763)
- Quinic Acid inhibits the reaction [Dietary Fats results in increased expression of PPARG mRNA] (PMID 36006763)
- Quinic Acid inhibits the reaction [Dietary Fats results in increased expression of TNF mRNA] (PMID 36006763)

Effects on cell and tissue processes:
- [Diquat affects carboxylic acid metabolic process] which results in decreased abundance of Quinic Acid, in Kidney (PMID 36851058)
- Quinic Acid inhibits the reaction [[Dietary Fats affects cholesterol metabolic process] which results in increased abundance of Cholesterol], in Serum (PMID 36006763)
- [2-chloroethyl ethyl sulfide affects metabolic process] which results in decreased abundance of Quinic Acid, in Plasma (PMID 34534560)
- Quinic Acid inhibits the reaction [[Dietary Fats affects triglyceride metabolic process] which results in increased abundance of Triglycerides], in Serum (PMID 36006763)
